6 reactions in ModelSEED biochemistry, ordered through shared intermediates.

1. O2 + L-Tryptophan + TETRA-H-BIOPTERIN => 5-HTP + 4alpha-hydroxy-5,6,7,8-tetrahydrobiopterin
  tryptophan 5-monooxygenase, rxn27395; EC 1.14.16.4
2. H+ + 5-HTP => CO2 + Serotonin
  aromatic-L-amino-acid decarboxylase, rxn26729; EC 4.1.1.28
3. Acetyl-CoA + Serotonin <=> CoA + H+ + N-Acetylserotonin
  Acetyl-CoA:aralkylamine N-acetyltransferase, rxn02084; EC 2.3.1.87; dG'0 -5.2 +/- 0.5 kcal/mol (eQuilibrator)
4. S-Adenosyl-L-methionine + N-Acetylserotonin <=> S-Adenosyl-homocysteine + H+ + Melatonin
  S-Adenosyl-L-homocysteine:N-acetylserotonin O-methyltransferase, rxn02244; EC 2.1.1.4
5. O2 + L-Tryptophan + Tetrahydrobiopterin => 5-HTP + 4alpha-hydroxy-5,6,7,8-tetrahydrobiopterin
  unnamed reaction, rxn45418; EC 1.14.16.4
6. Acetyl-CoA + Serotonin => CoA + H+
  unnamed reaction, rxn44581

The MetaCyc pathway above is serotonin and melatonin biosynthesis.
Classes: Hormone Biosynthesis